A compound

[Properties]
Formula: C33H34N6O6
Exact mass: 610.2540
Mol weight: 610.66

[Classification]
Prodrugs [br08324.html]

The compound described above: Candesartan cilexetil
KEGG compound C07709

[Comment]
Same as: D00626

[Cross-references]
CAS: 145040-37-5
PubChem: 9911
ChEBI: 3348
J-GLOBAL: J1.640.921I
